Text mining of the figure suggests these Homo sapiens genes: DNMT1, DNMT3A, DNMT3B, TDG

Caption: The dynamic regulation of DNA methylation via the coordinated activity of writer and eraser enzymes in mammalian cells. A WRITERS: DNMT3a and DNMT3b catalyze de novo methylation by transferring a methyl group from S-adenosylmethionine (SAM) to cytosine (C), generating 5-methylcytosine (5mC) and producing S-adenosylhomocysteine (SAH) as a byproduct. DNMT1 maintains existing methylation patterns during DNA replication by targeting hemimethylated CpG sites. B ERASERS: DNA demethylation occurs through both active and passive pathways. One active mechanism is the deamination pathway. Deaminases such as activation-induced cytidine deaminase (AID) and apolipoprotein B mRNA editing catalytic polypeptide-like (APOBEC) convert 5mC to thymine (T), creating G:T mismatches that are corrected by thymine DNA glycosylase (TDG)-mediated base-excision repair (BER). Passive demethylation occurs when DNMT1 activity is absent or inhibited (indicated by the dashed border), resulting in a failure to maintain methylation during successive rounds of cell division
Paper: Choline and DNA methylation: impact across metabolic, oncogenic and neurodevelopmental disorders. Sanya Sareen, et al. Clin Epigenetics. 2026;18(NA). PMC13049747, F1
Pathway figure: Dynamic regulation of DNA methylation via the coordinated activity of writer and eraser enzymes in mammalian cells
